Pathway: NAD(+) biosynthesis
Organism: Escherichia coli O6:K15:H31 (strain 536 / UPEC)

Class: Cofactor biosynthesis

Sub-pathway: deamido-NAD(+) from nicotinate D-ribonucleotide
Step 1 of 1: Probable nicotinate-nucleotide adenylyltransferase, gene nadD (ECP_0669), UniProt Q0TK34, EC 2.7.7.18
  nicotinate beta-D-ribonucleotide + ATP + H(+) = deamido-NAD(+) + diphosphate [RHEA:22860]
  Function: Catalyzes the reversible adenylation of nicotinate mononucleotide (NaMN) to nicotinic acid adenine dinucleotide (NaAD).
  Evidence for the pathway: by sequence model

Sub-pathway: NAD(+) from deamido-NAD(+) (ammonia route)
Step 1 of 1: NH(3)-dependent NAD(+) synthetase, gene nadE (ECP_1686), UniProt Q0TH90, EC 6.3.1.5
  deamido-NAD(+) + NH4(+) + ATP = AMP + diphosphate + NAD(+) + H(+) [RHEA:21188]
  Function: Catalyzes the ATP-dependent amidation of deamido-NAD to form NAD. Uses ammonia as a nitrogen source.
  Evidence for the pathway: by sequence model

Sub-pathway: quinolinate from iminoaspartate
Step 1 of 1: Quinolinate synthase, gene nadA (ECP_0761), UniProt Q0TJV1, EC 2.5.1.72
  iminosuccinate + dihydroxyacetone phosphate => quinolinate + phosphate + 2 H2O + H(+) [RHEA:25888]
  Cofactors: [4Fe-4S] cluster
  Location: Cytoplasm
  Evidence for the pathway: by sequence model
